Sepantronium Bromide (YM-155) on the Whole Transcriptome of MDA-MB-231 Cells: Highlight on Impaired ATR/ATM Fanconi Anemia DNA Damage Response
Effects of Sepantronium Bromide (YM-155) on the Whole Transcriptome of MDA-MB-231 Cells: Highlight on Impaired ATR/ATM Fanconi Anemia DNA Damage Response. ELIZABETH A MAZZIO, et al. Cancer Genomics Proteomics. 2018 Jul-Aug;15(4):249-2264. PMC6070710, F8

. DNA REPLICATION: YM-155 affected pathway elements at 20 h (14.6 ng/mL) in MDA-MB-231 cells. Down-regulated transcripts are denoted by solid red, up-regulated transcripts by solid green, and ///// no statistical differences.

Candidate Homo sapiens genes, from OCR of the figure and alias matching: GMNN, MCM10, UBC, POLE, ORC3
